RTKs (Receptor Tyrosine Kinases)
Signalling relations curated in SPIKE. Organism: Homo sapiens.
Receptor tyrosine kinases (RTK)s are the high-affinity cell surface receptors for many polypeptide growth factors, cytokines, and hormones. Of the ninety unique tyrosine kinase genes identified in the human genome, 58 encode receptor tyrosine kinase proteins.[1] Receptor tyrosine kinases have been shown not only to be key regulators of normal cellular processes but also to have a critical role in the development and progression of many types of cancer.[2]

- Family with members: EGFR, ERBB3, MUSK, FLT4, FLT1, FGFR2, ERBB4, ROR2, EPHB3, EPHB2, EPHB1, EPHA4, FGFR4, EPHA2, DDR2, ROR1, NTRK2, DDR1, LTK, AXL, TYRO3, KDR, TEK, EPHA3, MERTK, FGFR3, NTRK3, NTRK1, MET, ALK, ROS1, EPHA1, MST1R, TIE1, EPHA8, FLT3, ABL1, KIT, EPHA7, EPHB4, EPHA5